Dimethylallyl diphosphate biosynthesis in Prosthecochloris aestuarii (strain DSM 271 / SK 413)

Class: Isoprenoid biosynthesis

Sub-pathway: dimethylallyl diphosphate from (2E)-4-hydroxy-3-methylbutenyl diphosphate
Step 1 of 1: 4-hydroxy-3-methylbut-2-enyl diphosphate reductase, gene ispH (Paes_0419), UniProt B4S4X8, EC 1.17.7.4
  isopentenyl diphosphate + 2 oxidized [2Fe-2S]-[ferredoxin] + H2O = (2E)-4-hydroxy-3-methylbut-2-enyl diphosphate + 2 reduced [2Fe-2S]-[ferredoxin] + 2 H(+) [RHEA:24488]
  dimethylallyl diphosphate + 2 oxidized [2Fe-2S]-[ferredoxin] + H2O = (2E)-4-hydroxy-3-methylbut-2-enyl diphosphate + 2 reduced [2Fe-2S]-[ferredoxin] + 2 H(+) [RHEA:24825]
  Cofactors: [4Fe-4S] cluster
  Function: Catalyzes the conversion of 1-hydroxy-2-methyl-2-(E)-butenyl 4-diphosphate (HMBPP) into a mixture of isopentenyl diphosphate (IPP) and dimethylallyl diphosphate (DMAPP). Acts in the terminal step of the DOXP/MEP pathway for isoprenoid precursor biosynthesis.
  Evidence for the pathway: by sequence model
